Organism: Rattus norvegicus
Source: CORUM
Cell line: COS cells
Purification: coimmunoprecipitation
Reference: PMID 9079653

Subunits (3):
- Fyn (FYN proto-oncogene, Src family tyrosine kinase): Tyrosine-protein kinase Fyn
- Ncam1 (neural cell adhesion molecule 1): Neural cell adhesion molecule 1
- Ptk2 (protein tyrosine kinase 2): Focal adhesion kinase 1

Complex: NCAM140-p59(fyn)-p125(fak) signaling complex
p59 (fyn) appeared to be constitutively bound to NCAM140, either directly or indirectly, whereas p125fak was recruited to the NCAM complex. The authors showed that antibody-mediated ligation of cell surface NCAM140 or stimulation with soluble NCAM fusion protein led to a transient increase in tyrosine phosphorylation of both p125 (fak) and p59 (fyn), suggesting that activation of these nonreceptor tyrosine kinases is a proximal event in the NCAM signal transduction pathway.
Functions: signaling; cell adhesion; neuron projection development
